tetrahydrofolyl-poly(glutamic acid) macromolecule (Homo sapiens): relations recorded in HumanCyc
Pathway Commons derived these pairs by rule from the database's reactions. Any PMIDs belong to those reactions, and may not test the pair.

tetrahydrofolyl-poly(glutamic acid) macromolecule reacts with formaldehyde.